Pathway figure: Immunosuppressive role of tumour-associated macrophages (TAMs)
Paper: Macrophage-Mediated Subversion of Anti-Tumour Immunity. Valeria Quaranta, et al. Cells. 2019 Jul;8(7):747. PMC6678757, F2
Possible Homo sapiens genes, matched automatically to the figure's text: CD8B, IDO1, TGFB1, CD8A, PDCD1LG2, IL10, CD274, TGFB2, TGFB3, VSIR, TAM

Caption: Immunosuppressive role of tumour-associated macrophages (TAMs). TAMs promote immunosuppression by different mechanisms: TAMs can express programmed cell death ligand 1 and ligand 2 (PD-L1 and PD-L2), which bind the T cell inhibitory receptor programmed cell death protein 1 (PD-1), thereby inducing T cell exhaustion. TAM expression of V-domain Ig suppressor of T cell activation (VISTA) and B7 family molecules, such as B7-H4, can have similar function. TAMs secrete immunosuppressive cytokines such as IL-10 and TGFβ, which can have direct suppressive functions on CD8+ T cells, or they can induce recruitment of immunosuppressive CD4+ T regulatory (Treg) cells. TAM secreted IL-10 can impair T cells effector functions indirectly either by inhibit dendritic cell (DC) anti-tumorigenic role or by inducing DC expression of PD-L1. Moreover, amino acid metabolism in TAM results in production of arginase and immunosuppressive metabolites via the indoleamine 2,3-dioxygenase (IDO) pathway, which is responsible of metabolic starvation in T cells. TAMs can also indirectly induce immunosuppression by promoting fibrosis. Indeed cancer associated fibroblast (CAF) secreted factors and/or extracellular matrix (ECM) stiffness are responsible for CD8+ T cell immunosuppression and/or exclusion from the tumour nest.
